A KEGG ortholog group

Pathways:
* Integrin signaling (map04518)

The ortholog described above: intercellular adhesion molecule 4
KEGG ortholog K06581
Symbol: ICAM4, CD242

Genes in model organisms:
* Homo sapiens (human): ICAM4
* Rattus norvegicus (rat): Icam4
